Organism: Shewanella baltica OS155
Source: RegPrecise 3
Regulator type: Transcription factor
Regulation mode: repressor
Size: 2 genes in 1 operons
Method: comparative genomics reconstruction; positions are relative to the first gene's start codon

Regulated operons:
- grtP-garK. Site: TTTTGTGCGTGAGCACAAAA at -204 (score 6.6). Genes: grtP (Sbal_1576): D-glycerate transporter, GntP family; garK (Sbal_1575): Glycerate kinase (EC 2.7.1.31).

Regulon: SdaR regulon
Biological process: Glycerate utilization
Effector: Glycerate
Regulator family: SdaR
Regulog: SdaR - Shewanellaceae
